MNXR175005: xenobiotic-transporting ATPase

Reaction: H(+) (MNXM1) [side 1] + ADP (MNXM40333) [side 1] + gramicidin S (MNXM98438) [side 2] + phosphate (MNXM9) [side 1] = ATP (MNXM3) [side 1] + gramicidin S (MNXM98438) [side 1] + H2O (WATER) [side 1]
Mass and charge balanced. Transport between compartments.
EC numbers: 3.6.3.44 (Transferred entry: 7.6.2.2)

The same reaction in each source database:
- ModelSEED rxn18702 (xenobiotic-transporting ATPase; 3.6.3.44-RXN.ce.metaexp.CPD-10290_CPD-10290; ATP phosphohydrolase (steroid-exporting); ATP phosphohydrolase (xenobiotic-exporting); MDR protein; Multidrug-resistance protein; P-glycoprotein; PDR protein; Xenobiotic-transporting ATPase; multidrug-resistance protein; pleiotropic-drug-resistance protein; steroid-transporting ATPase): H2O [inside] + ATP [inside] + Gramicidin S [inside] = ADP [inside] + Phosphate [inside] + H+ [inside] + Gramicidin S [outside]
